# Long-chain-fatty-acid--CoA ligase 1 (Long-chain-fatty-acid--CoA ligase 4, FAA4, UniProt P47912)

Organism: Saccharomyces cerevisiae S288C
EC: 6.2.1.3

## Reactions catalysed
Palmitic acid + Adenosine triphosphate + Coenzyme A => Palmityl-CoA + Adenosine monophosphate + Pyrophosphate

## Function
Esterification, concomitant with transport, of exogenous long-chain fatty acids into metabolically active CoA thioesters for subsequent degradation or incorporation into phospholipids. Contributes, with FAA1, to the activation of imported myristate.